Type: synthetic organic

Targets:
1. aurora kinase A [AURKA] (inhibitor, inhibition; pIC50 8.9; human)
2. aurora kinase B [AURKB] (inhibitor, inhibition; pIC50 8.5; human)
3. fibroblast growth factor receptor 1 [FGFR1] (inhibitor, inhibition; pIC50 8.6; human)
4. fibroblast growth factor receptor 3 [FGFR3] (inhibitor, inhibition; pIC50 8.5; human)
5. fms related receptor tyrosine kinase 1 [FLT1] (inhibitor, inhibition; pIC50 8.6; human)
6. Janus kinase 2 [JAK2] (inhibitor, inhibition; pIC50 9.1; human)
7. kinase insert domain receptor [KDR] (inhibitor, inhibition; pIC50 8.6; human)

Ligand: tinengotinib